# psuKG

Organism: Escherichia coli K-12 MG1655
Source: RegulonDB 14.5
Location: 2257429-2259296, reverse strand
Promoter sequences: the transcription start is the capital letter

Genes in order:
1. psuK (b2166): putative pseudouridine kinase
2. psuG (b2165): pseudouridine-5'-phosphate glycosidase

Transcription units:
- psuK, psuG; activated by CRP-cyclic-AMP. Weak evidence.
